cobaltochelatase CobN
KEGG ortholog K02230
Symbol: cobN
EC: 6.6.1.2

## Reactions catalysed
Hydrogenobyrinate a,c diamide + Cobalt ion + ATP + H2O <=> Cob(II)yrinate a,c diamide + Orthophosphate + ADP + H+ (R05227)

## Pathways
Porphyrin metabolism (map00860)
Metabolic pathways (map01100)
Biosynthesis of cofactors (map01240)

## Modules
Cobalamin biosynthesis, aerobic, uroporphyrinogen III => precorrin 2 => cobyrinate a,c-diamide (M00925)

## Functional classification
Enzymes > 6. Ligases > 6.6  Forming nitrogen-metal bonds > 6.6.1  Forming coordination complexes > 6.6.1.2  cobaltochelatase

## Genes in model organisms
Mycobacterium tuberculosis H37Rv: cobN
Pseudomonas aeruginosa PAO1: PA1923, cobN
Synechocystis sp. PCC 6803: cobN

## Cross-references
COG: COG1429
GO: 0051116

## References
Lundqvist J et al. The AAA(+) motor complex of subunits CobS and CobT of cobaltochelatase visualized by single particle electron microscopy. J Struct Biol 167:227-34 (2009) doi:10.1016/j.jsb.2009.06.013
Debussche L et al. Assay, purification, and characterization of cobaltochelatase, a unique complex enzyme catalyzing cobalt insertion in hydrogenobyrinic acid a,c-diamide during coenzyme B12 biosynthesis in Pseudomonas denitrificans. J Bacteriol 174:7445-51 (1992) PMID:1429466
